Type: synthetic organic, approved drug

Targets:
1. 5-HT1A receptor [HTR1A] (agonist, partial agonist; pIC50 9.5; human; PMID 15341484)
2. 5-HT1A receptor [HTR1A] (agonist, partial agonist; pKi 9.7; human; PMID 19499624)
3. 5-HT4 receptor [HTR4] (agonist; pIC50 6.6; human; PMID 15341484)
4. D2 receptor [DRD2] (agonist; pIC50 6.2; human; PMID 15341484)
5. D3 receptor [DRD3] (agonist; pIC50 7.2; human; PMID 15341484)
6. H1 receptor [HRH1] (agonist; pIC50 6.5; human; PMID 15341484)
7. SERT [SLC6A4] (inhibitor, inhibition, non-selective; pIC50 8.8-9.3; human; PMID 19499624, 15341484)

Ligand: vilazodone